ZHX1 (Homo sapiens): relations recorded in PhosphoSitePlus

ZHX1 has its phosphorylation controlled by CDK2 [PMID 18847512, 21712546, 24719451, 25159151, 27251275].